PathWhiz transport with no transporter recorded (Bos taurus)

PS(20:3(5Z,8Z,11Z)/22:6(4Z,7Z,10Z,13Z,16Z,19Z)): Endoplasmic Reticulum Membrane => Mitochondrial Inner Membrane
PE(20:3(5Z,8Z,11Z)/22:6(4Z,7Z,10Z,13Z,16Z,19Z)): Endoplasmic Reticulum Membrane <=> Mitochondrial Inner Membrane
PS(20:3(5Z,8Z,11Z)/24:0): Endoplasmic Reticulum Membrane => Mitochondrial Inner Membrane
PE(20:3(5Z,8Z,11Z)/24:0): Endoplasmic Reticulum Membrane <=> Mitochondrial Inner Membrane
PS(20:3(5Z,8Z,11Z)/24:1(15Z)): Endoplasmic Reticulum Membrane => Mitochondrial Inner Membrane
PE(20:3(5Z,8Z,11Z)/24:1(15Z)): Endoplasmic Reticulum Membrane <=> Mitochondrial Inner Membrane
PS(20:3(8Z,11Z,14Z)/20:3(8Z,11Z,14Z)): Endoplasmic Reticulum Membrane => Mitochondrial Inner Membrane
PE(20:3(8Z,11Z,14Z)/20:3(8Z,11Z,14Z)): Endoplasmic Reticulum Membrane <=> Mitochondrial Inner Membrane
PS(20:3(8Z,11Z,14Z)/20:4(5Z,8Z,11Z,14Z)): Endoplasmic Reticulum Membrane => Mitochondrial Inner Membrane
PE(20:3(8Z,11Z,14Z)/20:4(5Z,8Z,11Z,14Z)): Endoplasmic Reticulum Membrane <=> Mitochondrial Inner Membrane
PS(20:3(8Z,11Z,14Z)/20:4(8Z,11Z,14Z,17Z)): Endoplasmic Reticulum Membrane => Mitochondrial Inner Membrane
PE(20:3(8Z,11Z,14Z)/20:4(8Z,11Z,14Z,17Z)): Endoplasmic Reticulum Membrane <=> Mitochondrial Inner Membrane
PS(20:3(8Z,11Z,14Z)/20:5(5Z,8Z,11Z,14Z,17Z)): Endoplasmic Reticulum Membrane => Mitochondrial Inner Membrane
PE(20:3(8Z,11Z,14Z)/20:5(5Z,8Z,11Z,14Z,17Z)): Endoplasmic Reticulum Membrane <=> Mitochondrial Inner Membrane
PS(20:3(8Z,11Z,14Z)/22:0): Endoplasmic Reticulum Membrane => Mitochondrial Inner Membrane
PE(20:3(8Z,11Z,14Z)/22:0): Endoplasmic Reticulum Membrane <=> Mitochondrial Inner Membrane
PS(20:3(8Z,11Z,14Z)/22:1(13Z)): Endoplasmic Reticulum Membrane => Mitochondrial Inner Membrane
PE(20:3(8Z,11Z,14Z)/22:1(13Z)): Endoplasmic Reticulum Membrane <=> Mitochondrial Inner Membrane
PS(20:3(8Z,11Z,14Z)/22:2(13Z,16Z)): Endoplasmic Reticulum Membrane => Mitochondrial Inner Membrane
PE(20:3(8Z,11Z,14Z)/22:2(13Z,16Z)): Endoplasmic Reticulum Membrane <=> Mitochondrial Inner Membrane
PS(20:3(8Z,11Z,14Z)/22:4(7Z,10Z,13Z,16Z)): Endoplasmic Reticulum Membrane => Mitochondrial Inner Membrane
PE(20:3(8Z,11Z,14Z)/22:4(7Z,10Z,13Z,16Z)): Endoplasmic Reticulum Membrane <=> Mitochondrial Inner Membrane
PS(20:3(8Z,11Z,14Z)/22:5(4Z,7Z,10Z,13Z,16Z)): Endoplasmic Reticulum Membrane => Mitochondrial Inner Membrane
PE(20:3(8Z,11Z,14Z)/22:5(4Z,7Z,10Z,13Z,16Z)): Endoplasmic Reticulum Membrane <=> Mitochondrial Inner Membrane
PS(20:3(8Z,11Z,14Z)/22:5(7Z,10Z,13Z,16Z,19Z)): Endoplasmic Reticulum Membrane => Mitochondrial Inner Membrane
PE(20:3(8Z,11Z,14Z)/22:5(7Z,10Z,13Z,16Z,19Z)): Endoplasmic Reticulum Membrane <=> Mitochondrial Inner Membrane
PS(20:3(8Z,11Z,14Z)/22:6(4Z,7Z,10Z,13Z,16Z,19Z)): Endoplasmic Reticulum Membrane => Mitochondrial Inner Membrane
PE(20:3(8Z,11Z,14Z)/22:6(4Z,7Z,10Z,13Z,16Z,19Z)): Endoplasmic Reticulum Membrane <=> Mitochondrial Inner Membrane
PS(20:3(8Z,11Z,14Z)/24:0): Endoplasmic Reticulum Membrane => Mitochondrial Inner Membrane
PE(20:3(8Z,11Z,14Z)/24:0): Endoplasmic Reticulum Membrane <=> Mitochondrial Inner Membrane
PS(20:3(8Z,11Z,14Z)/24:1(15Z)): Endoplasmic Reticulum Membrane => Mitochondrial Inner Membrane
PE(20:3(8Z,11Z,14Z)/24:1(15Z)): Endoplasmic Reticulum Membrane <=> Mitochondrial Inner Membrane
PS(20:4(5Z,8Z,11Z,14Z)/20:4(5Z,8Z,11Z,14Z)): Endoplasmic Reticulum Membrane => Mitochondrial Inner Membrane
PE(20:4(5Z,8Z,11Z,14Z)/20:4(5Z,8Z,11Z,14Z)): Endoplasmic Reticulum Membrane <=> Mitochondrial Inner Membrane
PS(20:4(5Z,8Z,11Z,14Z)/20:4(8Z,11Z,14Z,17Z)): Endoplasmic Reticulum Membrane => Mitochondrial Inner Membrane
PE(20:4(5Z,8Z,11Z,14Z)/20:4(8Z,11Z,14Z,17Z)): Endoplasmic Reticulum Membrane <=> Mitochondrial Inner Membrane
PS(20:4(5Z,8Z,11Z,14Z)/20:5(5Z,8Z,11Z,14Z,17Z)): Endoplasmic Reticulum Membrane => Mitochondrial Inner Membrane
PE(20:4(5Z,8Z,11Z,14Z)/20:5(5Z,8Z,11Z,14Z,17Z)): Endoplasmic Reticulum Membrane <=> Mitochondrial Inner Membrane
PS(20:4(5Z,8Z,11Z,14Z)/22:0): Endoplasmic Reticulum Membrane => Mitochondrial Inner Membrane
PE(20:4(5Z,8Z,11Z,14Z)/22:0): Endoplasmic Reticulum Membrane <=> Mitochondrial Inner Membrane
PS(20:4(5Z,8Z,11Z,14Z)/22:1(13Z)): Endoplasmic Reticulum Membrane => Mitochondrial Inner Membrane
PE(20:4(5Z,8Z,11Z,14Z)/22:1(13Z)): Endoplasmic Reticulum Membrane <=> Mitochondrial Inner Membrane
PS(20:4(5Z,8Z,11Z,14Z)/22:2(13Z,16Z)): Endoplasmic Reticulum Membrane => Mitochondrial Inner Membrane
PE(20:4(5Z,8Z,11Z,14Z)/22:2(13Z,16Z)): Endoplasmic Reticulum Membrane <=> Mitochondrial Inner Membrane
PS(20:4(5Z,8Z,11Z,14Z)/22:4(7Z,10Z,13Z,16Z)): Endoplasmic Reticulum Membrane => Mitochondrial Inner Membrane
PE(20:4(5Z,8Z,11Z,14Z)/22:4(7Z,10Z,13Z,16Z)): Endoplasmic Reticulum Membrane <=> Mitochondrial Inner Membrane
PS(20:4(5Z,8Z,11Z,14Z)/22:5(4Z,7Z,10Z,13Z,16Z)): Endoplasmic Reticulum Membrane => Mitochondrial Inner Membrane
PE(20:4(5Z,8Z,11Z,14Z)/22:5(4Z,7Z,10Z,13Z,16Z)): Endoplasmic Reticulum Membrane <=> Mitochondrial Inner Membrane
PS(20:4(5Z,8Z,11Z,14Z)/22:5(7Z,10Z,13Z,16Z,19Z)): Endoplasmic Reticulum Membrane => Mitochondrial Inner Membrane
PE(20:4(5Z,8Z,11Z,14Z)/22:5(7Z,10Z,13Z,16Z,19Z)): Endoplasmic Reticulum Membrane <=> Mitochondrial Inner Membrane
PS(20:4(5Z,8Z,11Z,14Z)/22:6(4Z,7Z,10Z,13Z,16Z,19Z)): Endoplasmic Reticulum Membrane => Mitochondrial Inner Membrane
PE(20:4(5Z,8Z,11Z,14Z)/22:6(4Z,7Z,10Z,13Z,16Z,19Z)): Endoplasmic Reticulum Membrane <=> Mitochondrial Inner Membrane
PS(20:4(5Z,8Z,11Z,14Z)/24:0): Endoplasmic Reticulum Membrane => Mitochondrial Inner Membrane
PE(20:4(5Z,8Z,11Z,14Z)/24:0): Endoplasmic Reticulum Membrane <=> Mitochondrial Inner Membrane
PS(20:4(5Z,8Z,11Z,14Z)/24:1(15Z)): Endoplasmic Reticulum Membrane => Mitochondrial Inner Membrane
PE(20:4(5Z,8Z,11Z,14Z)/24:1(15Z)): Endoplasmic Reticulum Membrane <=> Mitochondrial Inner Membrane
PS(20:4(8Z,11Z,14Z,17Z)/20:4(8Z,11Z,14Z,17Z)): Endoplasmic Reticulum Membrane => Mitochondrial Inner Membrane
PE(20:4(8Z,11Z,14Z,17Z)/20:4(8Z,11Z,14Z,17Z)): Endoplasmic Reticulum Membrane <=> Mitochondrial Inner Membrane
PS(20:4(8Z,11Z,14Z,17Z)/20:5(5Z,8Z,11Z,14Z,17Z)): Endoplasmic Reticulum Membrane => Mitochondrial Inner Membrane
PE(20:4(8Z,11Z,14Z,17Z)/20:5(5Z,8Z,11Z,14Z,17Z)): Endoplasmic Reticulum Membrane <=> Mitochondrial Inner Membrane
PS(20:4(8Z,11Z,14Z,17Z)/22:0): Endoplasmic Reticulum Membrane => Mitochondrial Inner Membrane
PE(20:4(8Z,11Z,14Z,17Z)/22:0): Endoplasmic Reticulum Membrane <=> Mitochondrial Inner Membrane
PS(20:4(8Z,11Z,14Z,17Z)/22:1(13Z)): Endoplasmic Reticulum Membrane => Mitochondrial Inner Membrane
PE(20:4(8Z,11Z,14Z,17Z)/22:1(13Z)): Endoplasmic Reticulum Membrane <=> Mitochondrial Inner Membrane
PS(20:4(8Z,11Z,14Z,17Z)/22:2(13Z,16Z)): Endoplasmic Reticulum Membrane => Mitochondrial Inner Membrane
PE(20:4(8Z,11Z,14Z,17Z)/22:2(13Z,16Z)): Endoplasmic Reticulum Membrane <=> Mitochondrial Inner Membrane
PS(20:4(8Z,11Z,14Z,17Z)/22:4(7Z,10Z,13Z,16Z)): Endoplasmic Reticulum Membrane => Mitochondrial Inner Membrane
PE(20:4(8Z,11Z,14Z,17Z)/22:4(7Z,10Z,13Z,16Z)): Endoplasmic Reticulum Membrane <=> Mitochondrial Inner Membrane
PS(20:4(8Z,11Z,14Z,17Z)/22:5(4Z,7Z,10Z,13Z,16Z)): Endoplasmic Reticulum Membrane => Mitochondrial Inner Membrane
PE(20:4(8Z,11Z,14Z,17Z)/22:5(4Z,7Z,10Z,13Z,16Z)): Endoplasmic Reticulum Membrane <=> Mitochondrial Inner Membrane
PS(20:4(8Z,11Z,14Z,17Z)/22:5(7Z,10Z,13Z,16Z,19Z)): Endoplasmic Reticulum Membrane => Mitochondrial Inner Membrane
PE(20:4(8Z,11Z,14Z,17Z)/22:5(7Z,10Z,13Z,16Z,19Z)): Endoplasmic Reticulum Membrane <=> Mitochondrial Inner Membrane
PS(20:4(8Z,11Z,14Z,17Z)/22:6(4Z,7Z,10Z,13Z,16Z,19Z)): Endoplasmic Reticulum Membrane => Mitochondrial Inner Membrane
PE(20:4(8Z,11Z,14Z,17Z)/22:6(4Z,7Z,10Z,13Z,16Z,19Z)): Endoplasmic Reticulum Membrane <=> Mitochondrial Inner Membrane
PS(20:4(8Z,11Z,14Z,17Z)/24:0): Endoplasmic Reticulum Membrane => Mitochondrial Inner Membrane
PE(20:4(8Z,11Z,14Z,17Z)/24:0): Endoplasmic Reticulum Membrane <=> Mitochondrial Inner Membrane
PS(20:4(8Z,11Z,14Z,17Z)/24:1(15Z)): Endoplasmic Reticulum Membrane => Mitochondrial Inner Membrane
PE(20:4(8Z,11Z,14Z,17Z)/24:1(15Z)): Endoplasmic Reticulum Membrane <=> Mitochondrial Inner Membrane
PS(20:5(5Z,8Z,11Z,14Z,17Z)/20:5(5Z,8Z,11Z,14Z,17Z)): Endoplasmic Reticulum Membrane => Mitochondrial Inner Membrane
PE(20:5(5Z,8Z,11Z,14Z,17Z)/20:5(5Z,8Z,11Z,14Z,17Z)): Endoplasmic Reticulum Membrane <=> Mitochondrial Inner Membrane
PS(20:5(5Z,8Z,11Z,14Z,17Z)/22:0): Endoplasmic Reticulum Membrane => Mitochondrial Inner Membrane
PE(20:5(5Z,8Z,11Z,14Z,17Z)/22:0): Endoplasmic Reticulum Membrane <=> Mitochondrial Inner Membrane
PS(20:5(5Z,8Z,11Z,14Z,17Z)/22:1(13Z)): Endoplasmic Reticulum Membrane => Mitochondrial Inner Membrane
PE(20:5(5Z,8Z,11Z,14Z,17Z)/22:1(13Z)): Endoplasmic Reticulum Membrane <=> Mitochondrial Inner Membrane
PS(20:5(5Z,8Z,11Z,14Z,17Z)/22:2(13Z,16Z)): Endoplasmic Reticulum Membrane => Mitochondrial Inner Membrane